Organism: Homo sapiens

Receptors in cell-cell communication lists:
1. SEMA6A (Semaphorin-6A): listed by Baccin 2019 (via LIANA), OmniPath ligrecextra; most lists have ligand and receptor the other way round

Ligand: PLXNA4
Protein name: Plexin-A4